Organism: Homo sapiens

Steps in order:

Step 1. D-myo-inositol (1,3,4,5,6)-pentakisphosphate + ATP → a diphospho-1D-myo-inositol tetrakisphosphate + ADP
Reaction: ATP + D-myo-inositol (1,3,4,5,6)-pentakisphosphate -> a diphospho-1D-myo-inositol tetrakisphosphate + ADP
Location: cytosol
Enzyme or catalyst: inositol hexakisphosphate kinase 3 (IP6K3) | inositol 1,3,4,6-tetrakisphosphate 5-kinase (IPMK) [nuclear lumen] | inositol hexakisphosphate kinase 2 (IP6K2) [nuclear lumen] | inositol hexakisphosphate and diphosphoinositol-pentakisphosphate kinase 1 (PPIP5K1) | inositol hexakisphosphate kinase 1 (IP6K1) | inositol hexakisphosphate/diphosphoinositol-pentakisphosphate kinase 2 (PPIP5K2) (EC 2.7.4.21)
Where:
  D-myo-inositol (1,3,4,5,6)-pentakisphosphate = myo-inositol 1,3,4,5,6-pentakisphosphate
References, PMID: 11226235, 10827188, 11502751
Next: step 2

Step 2. D-myo-inositol (1,3,4,5,6)-pentakisphosphate + ATP → 1D-myo-inositol 1,2,3,4,5,6-hexakisphosphate + ADP + H+
Reaction: ATP + D-myo-inositol (1,3,4,5,6)-pentakisphosphate -> ADP + H+ + 1D-myo-inositol 1,2,3,4,5,6-hexakisphosphate
Location: cytosol
Enzyme or catalyst: inositol-1,3,4,5,6-pentakisphosphate 2-kinase (IPPK) (EC 2.7.1.158)
References, PMID: 12084730
Next: step 3, step 8, step 4

Step 3. 1D-myo-inositol 1,2,3,4,5,6-hexakisphosphate + ATP + H+ → 5-diphospho-1D-myo-inositol (1,2,3,4,6)pentakisphosphate + ADP
Reaction: ATP + H+ + 1D-myo-inositol 1,2,3,4,5,6-hexakisphosphate -> ADP + 5-diphospho-1D-myo-inositol (1,2,3,4,6)pentakisphosphate
Location: cytosol
Enzyme or catalyst: inositol hexakisphosphate kinase 2 (IP6K2) [nuclear lumen] | inositol hexakisphosphate kinase 1 (IP6K1) | inositol hexakisphosphate kinase 3 (IP6K3) | inositol hexakisphosphate and diphosphoinositol-pentakisphosphate kinase 1 (PPIP5K1) | inositol hexakisphosphate/diphosphoinositol-pentakisphosphate kinase 2 (PPIP5K2) (EC 2.7.4.21)
Where:
  5-diphospho-1D-myo-inositol (1,2,3,4,6)pentakisphosphate = 5-diphospho-1D-myo-inositol pentakisphosphate
References, PMID: 10827188, 10574768, 11502751
Next: step 7, step 6, step 4

Step 4. 1D-myo-inositol 1,2,3,4,5,6-hexakisphosphate + ATP + H+ → 1-diphospho-1D-myo-inositol (2,3,4,5,6)pentakisphosphate + ADP
Reaction: ATP + H+ + 1D-myo-inositol 1,2,3,4,5,6-hexakisphosphate -> ADP + 1-diphospho-1D-myo-inositol (2,3,4,5,6)pentakisphosphate
Location: cytosol
Enzyme or catalyst: inositol hexakisphosphate kinase 3 (IP6K3) | inositol hexakisphosphate kinase 2 (IP6K2) [nuclear lumen] | inositol hexakisphosphate and diphosphoinositol-pentakisphosphate kinase 1 (PPIP5K1) | inositol hexakisphosphate kinase 1 (IP6K1) | inositol hexakisphosphate/diphosphoinositol-pentakisphosphate kinase 2 (PPIP5K2) (EC 2.7.4.21)
References, PMID: 18981179
Next: step 5

Step 5. 1-diphospho-1D-myo-inositol (2,3,4,5,6)pentakisphosphate + ATP → 1,5-bisdiphosphoinositol-1D-myo-inositol (2,3,4,6)tetrakisphosphate + ADP
Reaction: ATP + 1-diphospho-1D-myo-inositol (2,3,4,5,6)pentakisphosphate -> 1,5-bisdiphosphoinositol-1D-myo-inositol (2,3,4,6)tetrakisphosphate + ADP
Location: cytosol
Enzyme or catalyst: inositol hexakisphosphate/diphosphoinositol-pentakisphosphate kinase 2 (PPIP5K2) | inositol hexakisphosphate and diphosphoinositol-pentakisphosphate kinase 1 (PPIP5K1) | inositol hexakisphosphate kinase 2 (IP6K2) [nuclear lumen] | inositol hexakisphosphate kinase 1 (IP6K1) | inositol hexakisphosphate kinase 3 (IP6K3) (EC 2.7.4.24)
References, PMID: 18981179

Step 6. 5-diphospho-1D-myo-inositol (1,2,3,4,6)pentakisphosphate + ATP → 1,5-bisdiphosphoinositol-1D-myo-inositol (2,3,4,6)tetrakisphosphate + ADP
Reaction: ATP + 5-diphospho-1D-myo-inositol (1,2,3,4,6)pentakisphosphate -> 1,5-bisdiphosphoinositol-1D-myo-inositol (2,3,4,6)tetrakisphosphate + ADP
Location: cytosol
Enzyme or catalyst: inositol hexakisphosphate and diphosphoinositol-pentakisphosphate kinase 1 (PPIP5K1) | inositol hexakisphosphate/diphosphoinositol-pentakisphosphate kinase 2 (PPIP5K2) (EC 2.7.4.24)
References, PMID: 18981179

Step 7. 5-diphospho-1D-myo-inositol (1,2,3,4,6)pentakisphosphate + ATP → 3,5-bisdiphosphoinositol-1D-myo-inositol (2,3,4,6)tetrakisphosphate + ADP
Reaction: ATP + 5-diphospho-1D-myo-inositol (1,2,3,4,6)pentakisphosphate -> 3,5-bisdiphosphoinositol-1D-myo-inositol (2,3,4,6)tetrakisphosphate + ADP
Location: cytosol
Enzyme or catalyst: inositol hexakisphosphate and diphosphoinositol-pentakisphosphate kinase 1 (PPIP5K1) | inositol hexakisphosphate/diphosphoinositol-pentakisphosphate kinase 2 (PPIP5K2) (EC 2.7.4.24)
References, PMID: 18981179

Step 8. 1D-myo-inositol 1,2,3,4,5,6-hexakisphosphate + ATP + H+ → 3-diphospho-1D-myo-inositol (1,2,4,5,6)pentakisphosphate + ADP
Reaction: ATP + H+ + 1D-myo-inositol 1,2,3,4,5,6-hexakisphosphate -> ADP + 3-diphospho-1D-myo-inositol (1,2,4,5,6)pentakisphosphate
Location: cytosol
Enzyme or catalyst: inositol hexakisphosphate and diphosphoinositol-pentakisphosphate kinase 1 (PPIP5K1) | inositol hexakisphosphate kinase 2 (IP6K2) [nuclear lumen] | inositol hexakisphosphate/diphosphoinositol-pentakisphosphate kinase 2 (PPIP5K2) | inositol hexakisphosphate kinase 3 (IP6K3) | inositol hexakisphosphate kinase 1 (IP6K1) (EC 2.7.4.21)
References, PMID: 18981179
Next: step 9

Step 9. 3-diphospho-1D-myo-inositol (1,2,4,5,6)pentakisphosphate + ATP → 3,5-bisdiphosphoinositol-1D-myo-inositol (2,3,4,6)tetrakisphosphate + ADP
Reaction: ATP + 3-diphospho-1D-myo-inositol (1,2,4,5,6)pentakisphosphate -> 3,5-bisdiphosphoinositol-1D-myo-inositol (2,3,4,6)tetrakisphosphate + ADP
Location: cytosol
Enzyme or catalyst: inositol hexakisphosphate kinase 2 (IP6K2) [nuclear lumen] | inositol hexakisphosphate kinase 3 (IP6K3) | inositol hexakisphosphate and diphosphoinositol-pentakisphosphate kinase 1 (PPIP5K1) | inositol hexakisphosphate kinase 1 (IP6K1) | inositol hexakisphosphate/diphosphoinositol-pentakisphosphate kinase 2 (PPIP5K2) (EC 2.7.4.24)
References, PMID: 18981179

Genes (7): IP6K1, IP6K2, IP6K3, IPMK, IPPK, PPIP5K1, PPIP5K2

Pathway: inositol pyrophosphates biosynthesis
HumanCyc (Pathway Commons 12) PWY-6369

In the early 1990s, two groups working independently discovered a novel subgroup of the inositol phosphate signaling family in which diphosphate groups are added to cpd-1107 and 1D-myo-inositol 1,2,3,4,5,6-hexakisphosphate (PMID 8440693, 8382679), forming compounds that are now known as inositol pyrophosphates or diphosphoinositol polyphosphates (PMID 16429326). These molecules have been reported to be involved in the regulation of vesicle trafficking (PMID 12391334), transcription (PMID 12828642), chemotaxis (PMID 13678580), telomere maintenance (PMID 15561716, 15665079), apoptosis (PMID 15533939, 11337497), and DNA repair (PMID 11851397), and to mediate environmental stress responses (PMID 11956213, 15316027, 15342793, 15936174). The concentration of the molecules appear to be tightly regulated with an extremely rapid turnover (PMID 19326391). By inhibiting the enzymes that remove the pyrophosphate groups (encoded by hs03602, hs10696, hs04604 and hs05381) it was possible to calculate that their cellular pools were normally turning over at least 10 times every 40 min (PMID 8343137). The pathway that leads to the biosynthesis of inositol pyrophosphates has been illucidated. Two main classes of enzymes are involved: 5-kinases (encoded by hs10997, hs00942 and hs08619) (PMID 10574768, 11502751) and 1/3 kinases (encoded by hs09822 and hs07278) (PMID 17412958, 18981179). All of these enzymes can phosphorylate 1D-myo-inositol 1,2,3,4,5,6-hexakisphosphate, generating either 5-diphospho-1d-myo-inositol-12346p (in the case of IP6K) or a mixture of cpd-11700 and 3-diphospho-1D-myo-inositol (1,2,4,5,6)pentakisphosphate (in the case of PPIP5K). These compounds, which contain a single pyrophosphate, are also known simply as InsP7. In addition, each enzyme class can continue to phosphorylate the product of the other enzyme class, resulting in a mixture of 1,5-bisdiphosphoinositol-1D-myo-inositol (2,3,4,6)tetrakisphosphate and 3,5-bisdiphosphoinositol-1D-myo-inositol (2,3,4,6)tetrakisphosphate, also known as InsP8 (PMID 18981179). Another inositol pyrophosphate that is found in cells is a diphospho-1D-myo-inositol tetrakisphosphate, whose exact stereomeric structure has not been defined yet. This compound is synthesized from cpd-1107 by the three IP6K, as well as the hs07712-monomer (hs07712) (PMID 11226235).
References, PMID: 10777568